iEC1349_Crooks: Glycine, serine and threonine metabolism
Organism: Escherichia coli ATCC 8739
1 reaction and 1 gene.
The model file names no subsystems; reactions are grouped by the subsystem or pathway that their identifiers have in BiGG, VMH, KEGG or MetaCyc, so a group may be only a fragment of its pathway.

reaction | equation | compartment | EC | gene rule | PMID
BETALDHx: Betaine-aldehyde dehydrogenase | Betaine aldehyde + H2O + NAD+ → Glycine betaine + 2 H+ + NADH | cytosol | 1.2.1.8 | ECOLC_RS17785 | -